Pathway figure: A metabolic model of survival in P
Paper: Phenazine redox cycling enhances anaerobic survival in Pseudomonas aeruginosa by facilitating generation of ATP and a proton-motive force. Nathaniel R. Glasser, et al. Mol Microbiol. ;92(2):399-412. PMC4046897, F7

Caption: A metabolic model of survival in P. aeruginosa. The ATP synthesized from glycolysis (1), pyruvate fermentation (2), and the arginine deiminase pathway (3) is used for essential processes including transcription, translation, and proteolysis (4). The F1FO-ATPase complex hydrolyses ATP to translocate protons across the inner membrane (5), thereby generating a proton-motive force. Excess reducing equivalents from pyruvate oxidation can be dispensed by converting pyruvate to lactate (6). Phenazines can also regenerate oxidants for metabolism (7); although NAD(P)H is a possible electron donor for phenazines in vivo (), the dashed lines indicate that the nature of this interaction has not been elucidated. Phenazines are then oxidized extracellularly (8) and can be reused. Nitrate reductase can reduce nitrate to nitrite using electrons from the quinone pool (9), permitting oxidation of NADH via NADH dehydrogenase (10), which can result in proton translocation depending on which dehydrogenase complex is used.
